A human gene variant entry

Variations:
mutations; OmimVar: 602590

Networks:
IgSF CAM signaling (nt06546)

Diseases:
Syndromic intellectual developmental disorder (H02463)

Name of this variant: PAK1 gain-of-function mutation
KEGG variant 5058v1, Homo sapiens
Type: Gain of function
Gene: PAK1  p21 (RAC1) activated kinase 1

References:
Harms FL et al. Activating Mutations in PAK1, Encoding p21-Activated Kinase 1, Cause a Neurodevelopmental Disorder. Am J Hum Genet 103:579-591 (2018) PMID:30290153
